Reaction: NADH + H+ + all-trans-Dehydroretinal <-> NAD+ + 3,4-Didehydroretinol (SABIO-RK)

Homo sapiens: alcohol dehydrogenase (EC 1.1.1.1), ADH1B (P00325). Source: Kinetics of human alcohol dehydrogenase with ring-oxidized retinoids: effect of Tween 80 (PMID 15369820).
  3,4-Didehydroretinol + NAD+ => NADH + all-trans-Dehydroretinal + H+; recombinant; pH 7.5, 25 °C; concentration(3,4-Didehydroretinol) 2.4e-06 to 0.00024 M, kcat/Km(3,4-Didehydroretinol) 3667 ± 833.3 M^-1 s^-1, concentration(NAD+) 0.0024 M, Km(3,4-Didehydroretinol) 2.4e-05 ± 5e-06 M, kcat 0.08833 ± 0.006667 s^-1
  all-trans-Dehydroretinal + H+ + NADH => NAD+ + 3,4-Didehydroretinol; recombinant; pH 7.5, 25 °C; kcat/Km(all-trans-Dehydroretinal) 8667 ± 2167 M^-1 s^-1, kcat 0.2167 ± 0.01667 s^-1, Km(all-trans-Dehydroretinal) 2.5e-05 ± 6e-06 M, concentration(NADH) 0.001 M, concentration(all-trans-Dehydroretinal) 2.5e-06 to 0.00025 M
Homo sapiens: alcohol dehydrogenase (EC 1.1.1.1), ADH4 (P08319). Source: Kinetics of human alcohol dehydrogenase with ring-oxidized retinoids: effect of Tween 80 (PMID 15369820).
  3,4-Didehydroretinol + NAD+ => H+ + NADH + all-trans-Dehydroretinal; recombinant; pH 7.5, 25 °C; kcat 2.5 ± 0.2333 s^-1, concentration(NAD+) 0.0024 M, kcat/Km(3,4-Didehydroretinol) 9e+04 ± 2.333e+04 M^-1 s^-1, Km(3,4-Didehydroretinol) 2.8e-05 ± 7e-06 M, concentration(3,4-Didehydroretinol) 2.8e-06 to 0.00028 M
  all-trans-Dehydroretinal + NADH + H+ => NAD+ + 3,4-Didehydroretinol; recombinant; pH 7.5, 25 °C; concentration(all-trans-Dehydroretinal) 2.6e-06 to 0.00026 M, kcat/Km(all-trans-Dehydroretinal) 4.667e+04 ± 1.167e+04 M^-1 s^-1, kcat 1.217 ± 0.08333 s^-1, concentration(NADH) 0.00077 M, Km(all-trans-Dehydroretinal) 2.6e-05 ± 6e-06 M